MNXR154257: Acyl-COA: diacylglycerol acyltransferase (22:6(4Z,7Z,10Z,13Z,16Z,19Z)/20:5(5Z,8Z,11Z,14Z,17Z)/16:4(6Z,9Z,12Z,15Z))

Reaction: 1,2-Diacyl-sn-glycerol(22:6(4Z,7Z,10Z,13Z,16Z,19Z)/20:5(5Z,8Z,11Z,14Z,17Z)) (MNXM1091585) + (6Z,9Z,12Z,15Z)-hexadecatetraenoyl-CoA (C16:4) (MNXM1093117) = Triacylglycerol (22:6(4Z,7Z,10Z,13Z,16Z,19Z)/20:5(5Z,8Z,11Z,14Z,17Z)/16:4(6Z,9Z,12Z,15Z)) (MNXM1094234) + CoA (MNXM727276)
Not balanced or not checked.
Compounds:
- 1,2-Diacyl-sn-glycerol(22:6(4Z,7Z,10Z,13Z,16Z,19Z)/20:5(5Z,8Z,11Z,14Z,17Z)) (MNXM1091585; biggM:12dgr226n3205n3)
- (6Z,9Z,12Z,15Z)-hexadecatetraenoyl-CoA (C16:4) (MNXM1093117; biggM:hd691215coa)
- Triacylglycerol (22:6(4Z,7Z,10Z,13Z,16Z,19Z)/20:5(5Z,8Z,11Z,14Z,17Z)/16:4(6Z,9Z,12Z,15Z)) (MNXM1094234; biggM:tag226n3205n3164n1)
- CoA (MNXM727276; chebi:57287), C21H32N7O16P3S, charge -4, SMILES CC(C)(COP(=O)([O-])OP(=O)([O-])OC[C@H]1O[C@@H](N2C=NC3=C2N=CN=C3N)[C@H](O)[C@@H]1OP(=O)([O-])[O-])[C@@H](O)C(=O)NCCC(=O)NCCS

The same reaction in each source database:
- BiGG ACOADAGAT_DHA_EPA_HDTTE_c (Acyl-COA: diacylglycerol acyltransferase (22:6(4Z,7Z,10Z,13Z,16Z,19Z)/20:5(5Z,8Z,11Z,14Z,17Z)/16:4(6Z,9Z,12Z,15Z))): Coenzyme A + Triacylglycerol (22:6(4Z,7Z,10Z,13Z,16Z,19Z)/20:5(5Z,8Z,11Z,14Z,17Z)/16:4(6Z,9Z,12Z,15Z)) = 1,2-Diacyl-sn-glycerol(22:6(4Z,7Z,10Z,13Z,16Z,19Z)/20:5(5Z,8Z,11Z,14Z,17Z)) + (6Z,9Z,12Z,15Z)-hexadecatetraenoyl-CoA (C16:4)
